Pathway: L-rhamnose degradation
Organism: Thermoplasma acidophilum (strain ATCC 25905 / DSM 1728 / JCM 9062 / NBRC 15155 / AMRC-C165)

Class: Carbohydrate degradation

Member: L-rhamnose 1-dehydrogenase (NADP(+)), gene rhaD (Ta0747), UniProt Q9HK58, EC 1.1.1.377
  L-rhamnofuranose + NADP(+) = L-rhamnono-1,4-lactone + NADPH + H(+) [RHEA:42668] PMID:22481639
  Function: Involved in the non-phosphorylated metabolic pathway of L-rhamnose catabolism. Catalyzes the oxidation of L-rhamnose to yield L-rhamnono-1,4-lactone. It can also oxidize L-lyxose and L-mannose, and uses only NADP.
  Evidence for the pathway: curator inference
